Curacin A (cpd08500) in ModelSEED biochemistry

formula C23H35NOS, charge 0, mass 373.0; SMILES C=CC[C@H](CC/C(C)=C/C=C/CC/C=C\[C@@H]1CSC([C@@H]2C[C@@H]2C)=N1)OC; InChIKey LUEYTMPPCOCKBX-KTJODWGBSA-N

KEGG C11689; MetaCyc CPD-10376

Formed in:
- H2O [inside] + ATP [inside] + Curacin A [outside] => ADP [inside] + Phosphate [inside] + H+ [inside] + Curacin A [inside] (rxn18599, EC 3.6.3.23)
- H2O + sulfated curacin intermediate-[CurM pks] <=> CO2 + Sulfate + H+ + Curacin A + a holo acp domain within [CurM pks] (rxn57474)